Reaction: 3-hydroxy-2-methylpropanoate:NAD+ oxidoreductase
KEGG reaction R02047

Equation
3-Hydroxy-2-methylpropanoate + NAD+ <=> 2-Methyl-3-oxopropanoate + NADH + H+

Compounds
* NAD+ (C00003, C21H28N7O14P2)
* NADH (C00004, C21H29N7O14P2)
* H+ (C00080, H)
* 2-Methyl-3-oxopropanoate (C00349, C4H6O3)
* 3-Hydroxy-2-methylpropanoate (C01188, C4H8O3)

Substrate-product pairs
* NAD+ / NADH (RC00001)
* 2-Methyl-3-oxopropanoate / 3-Hydroxy-2-methylpropanoate (RC00099)

Enzymes
* 3-hydroxyisobutyrate dehydrogenase (EC 1.1.1.31)

Cross-references
* RHEA: 17684
